Pathway figure: Anti-cancer effects of 3,5-dimethylaminophenol in A549 lung cancer cells
Paper: Anti-cancer effects of 3,5-dimethylaminophenol in A549 lung cancer cells. Pei-Ying Lin, et al. PLoS One. 2018;13(10):e0205249. PMC6181324, F7

Caption: 3,5-DMA undergoes biotransformation with N–O bond heterolysis and converts to an unstable N-OH-3,5-DMA and highly reactive intermediate nitrenium ion, which is able to react with a DNA base to produce a mutagenic adduct []. 3,5-DMAP can be produced by cytochrome P450-catalyzed hydroxylation of 3,5-DMA or by nucleophilic attack of H2O on the appropriate resonance form of the nitrenium ion. 3,5-DMAP readily undergoes redox cycling mechanism and converts to 3,5-dimethylquinoneimine (3,5-DMQI). The process accompanies generation of superoxide ion (O2.-). NAC can attenuate this cycling.
